Pathway figure: Fabrication and evaluation of a BMP-2/dexamethasone co-loaded gelatin sponge scaffold for rapid bone regeneration
Paper: Fabrication and evaluation of a BMP-2/dexamethasone co-loaded gelatin sponge scaffold for rapid bone regeneration. Qi Gan, et al. Regen Biomater. 2022;9:rbac008. PMC9113239, F6
Automatic matches of the figure's words to Homo sapiens gene names (unchecked): RUNX2, BMP2, SMAD5, SMAD1, ID1

Caption: Cartoon model showing the regulation of Dex on the binding of BMP-2 to its receptor and BMP-2-induced osteoblastic differentiation via Runx2 activation. Dex at low concentration is beneficial to the ability of BMP-2 to bind to cell membrane surface receptors and thus up-regulated the downstream signaling pathway. Dex has no obvious effect on phospho-Smad1/5/8 protein and id-1, but it can up-regulate Runx2 expression and then promote osteoblastic differentiation and inhibit myoblast differentiation in C2C12 cell model
